MNXR97505: Succinyl:D-lactate coenzyme A transferase

Reaction: succinyl-CoA (MNXM1104774) + (R)-lactate (MNXM1371362) = succinate (MNXM25) + Lactoyl-CoA (MNXM726797)
Not balanced or not checked.
Compounds:
- succinyl-CoA (MNXM1104774; chebi:57292), C25H35N7O19P3S, charge -5, SMILES CC(C)(COP(=O)([O-])OP(=O)([O-])OC[C@H]1O[C@@H](N2C=NC3=C2N=CN=C3N)[C@H](O)[C@@H]1OP(=O)([O-])[O-])[C@@H](O)C(=O)NCCC(=O)NCCSC(=O)CCC(=O)[O-]
- (R)-lactate (MNXM1371362; chebi:16004), C3H5O3, charge -1, SMILES C[C@@H](O)C(=O)[O-]
- succinate (MNXM25; chebi:30031), C4H4O4, charge -2, SMILES O=C([O-])CCC(=O)[O-]
- Lactoyl-CoA (MNXM726797; biggM:laccoa)

The same reaction in each source database:
- BiGG DLTO (Succinyl:D-lactate coenzyme A transferase): Succinate + Lactoyl-CoA = D-Lactate + Succinyl-CoA
